MNXR161651: Phospholipid: diacylglycerol acyltransferase (14:0/20:5(5Z,8Z,11Z,14Z,17Z)/18:3(6Z,9Z,12Z))

Reaction: 1,2-Diacyl-sn-glycerol(14:0/20:5(5Z,8Z,11Z,14Z,17Z)) + Phosphatidylcholine(22:6(4Z,7Z,10Z,13Z,16Z,19Z)/18:3(6Z,9Z,12Z)) = 1-22:6(4Z,7Z,10Z,13Z,16Z,19Z)-2-lysophosphatidylcholine + Triacylglycerol (14:0/20:5(5Z,8Z,11Z,14Z,17Z)/18:3(6Z,9Z,12Z))
Not balanced or not checked.

The same reaction in each source database:
- BiGG PLDAGAT_MYRS_EPA_GLNA_PC_8_c (Phospholipid: diacylglycerol acyltransferase (14:0/20:5(5Z,8Z,11Z,14Z,17Z)/18:3(6Z,9Z,12Z))): 1-22:6(4Z,7Z,10Z,13Z,16Z,19Z)-2-lysophosphatidylcholine + Triacylglycerol (14:0/20:5(5Z,8Z,11Z,14Z,17Z)/18:3(6Z,9Z,12Z)) = 1,2-Diacyl-sn-glycerol(14:0/20:5(5Z,8Z,11Z,14Z,17Z)) + Phosphatidylcholine(22:6(4Z,7Z,10Z,13Z,16Z,19Z)/18:3(6Z,9Z,12Z))
